Caption: Expression and pathway distribution of phytohormone metabolism and signal transduction-related genes in M. falcata. a Expression pattern of key genes under cold stress. b Expression pattern of key genes under dehydration stress. c Expression pattern of key genes under high salinity stress. Additional abbreviations are as follows: Crtz (beta-carotene 3-hydroxylase); ZEP (zeaxanthin epoxidase); NCED (9-cis-epoxycarotenoid dioxygenase); AAO (abscisic-aldehyde oxidase); PYR/PYL (PYRABACTIN RESISTANCE1 / PYRABACTIN RESISTANCE 1-LIKE); ABF1 (ABRE-binding factors 1); GID1 (GA-INSENSITIVE DWARF1); SAMS (S-adenosylmethionine synthetase); ACS (1-aminocyclopropane-1-carboxylic acidsynthetase); ACO (1-aminocyclopropane-1-carboxylic acid oxidase); ERF (ethylene response factor); LOX (lipoxygenase); AOS (allene oxide synthase); AOC (allene oxide cyclase); OPR (12-oxo-phytodienoic acid reductase); OPCL1 (OPC-8:0 CoA ligase 1); JMT (jasmonate O-methyltransferase); and JAR1 (Jasmonate response 1). Filled colours correspond with their degree of regulation by the stresses
Paper: De novo transcriptome analysis of Medicago falcata reveals novel insights about the mechanisms underlying abiotic stress-responsive pathway. Zhenyan Miao, et al. BMC Genomics. 2015;16:818. PMC4615886, Fig. 2
Pathway figure: Expression and pathway distribution of phytohormone metabolism and signal transduction-related genes in M
